Reaction: all-trans-zeaxanthin (MNXM1364630) + 2 NAD(P)H (MNXM162231) + 2 O2 (MNXM735438) = 2 NAD(P) (MNXM137) + all-trans-violaxanthin (MNXM738452) + 2 H2O (WATER)
Not balanced or not checked.

The same reaction in each source database:
- ModelSEED: 2 O2 + 2 H+ + Zeaxanthin + 2 NADH-P-OR-NOP = 2 H2O + Violaxanthin + 2 NAD-P-OR-NOP

Names: zeaxanthin epoxidase; RXN-13193.c
EC numbers: 1.14.13.90 (Transferred entry: 1.14.15.21)
Source identifiers: ModelSEED rxn23458
MetaNetX MNXR176621
